methionine synthase (EC 2.1.1.13): catalytic mechanism

Methionine synthase (MetH) is a cobalamin (vitamin B12) and zinc dependent enzyme that catalyses the transfer of a methyl group from methyl-cobalamin to homocysteine, yielding enzyme-bound cob(I)alamin and methionine. The enzyme's cofactor is re-methylated using methyltetrahydrofolate. During the catalytic cycle, the highly reactive cob(I)alamin intermediate can be oxidised to produce an inactive cob(II)alamin enzyme; the enzyme is then reactivated via reductive methylation by the activation domain.
Reference protein: Methionine synthase, metH (P13009) of Escherichia coli (strain K12)
Reaction: L-homocysteine zwitterion (CHEBI:58199) + 5-methyltetrahydrofolate(2-) (CHEBI:18608) => L-methionine zwitterion (CHEBI:57844) + (6S)-5,6,7,8-tetrahydrofolate(2-) (CHEBI:57453)

Mechanism proposal 1 (rating 3 of 3): This enzyme is unique in E. coli in that it utilises methylcobalamin (rather than adenosylcobalamin) and catalysis involves a heterolytic (rather than homolytic) cleavage of the Co-C bond [PMID:8652590]. The Cob(I)alamin intermediate generated by this heterolytic cleavage is highly reactive and is occasionally oxidised to an inactive cob(II)alamin species. The enzyme must then re reactivated by reductive methylation to form methylcobalamin, which required S-adenosyl-methionine and an electron. In vitro, this oxidation occurs once every 100-2,000 turnovers, depending on the degree of anaerobiosis achieved during turnover. The physiological electron donor required for re-activation is believed to be flavodoxin and S-adenosyl-methionine is only required in catalytic amounts. [PMID:7992050, PMID:7712296]. It has been suggested that major domain rearrangements occur to allow the cobalamin reacts with its three different substrates [PMID:11731805]. Kinetic studies suggest that the methyltetrahydrofolate binds first to the enzyme, followed by homocysteine, which is then methylated by the cofactor, which is in turn re-methylated by the methyltetrahydrofolate [PMID:8652590].
Step 1. The sulfur of homocysteine (assumed to bind in the deprotonated form) initiates a nulceophilic attack on the methyl of methylcobalamin, forming Co(I)alamin and the methionine product in a substitution reaction. A proton relay between His759 and bulk solvent modulates the reactivity of the cobalamin cofactor. In the methylated form of the enzyme, His759 and Asp757 share a single proton with one negative charge delocalised over two residues. Partial deprotonation of His757 greatly increases the bascicity of the ligand, stabilising the methylated form of the cofactor. [PMID:7992050]
Step 2. The cob(I)alamin initiates a nucleophilic attack on the methyl group of methyltetrahydrofolate, proceeding through a three centre two electron bond, to form the methylcobalamin and covalently bound tetrahydrofolate. It is assumed that this reaction proceeds via a three center, two electron bond between the N, Co and C of the methyl group [PMID:11076529].
Step 3. The tetrahydrofolate product dissociated from the cobalamin cofactor with protonation (assumed to be from the bulk solvent). It is not clear when the protonation occurs, it is thought that protonation of the leaving group is esential for the cleavage of the Co-N bond. It is assumed that this proton comes from the bulk solvent. [PMID:11076529]
Chemical components: elimination (not covered by the Ingold mechanisms), intermediate terminated, native state of cofactor regenerated, overall product formed, bimolecular nucleophilic substitution, native state of enzyme regenerated, proton relay, charge delocalisation, cofactor used, overall reactant used, intermediate formation, proton transfer
References: How a protein binds B12: A 3.0 A X-ray structure of B12-binding domains of methionine synthase (PMID:7992050); Cobalamin-dependent methionine synthase: the structure of a methylcobalamin-binding fragment and implications for other B12-dependent enzymes (PMID:7712296); Domain alternation switches B12-dependent methionine synthase to the activation conformation (PMID:11731805); Cobalamin-Dependent Methionine Synthase (PMID:2407589); Mutations in the B12-Binding Region of Methionine Synthase: How the Protein Controls Methylcobalamin Reactivity† (PMID:8652590); Protonation State of Methyltetrahydrofolate in a Binary Complex with Cobalamin-Dependent Methionine Synthase† (PMID:11076529); Mechanistic insights for formation of an organometallic Co-C bond in the methyl transfer reaction catalyzed by methionine synthase. (PMID:24164324)

Catalytic residues:
- Asp757 (Asp757 in PDB 1bmt chain A, CATH 3.40.50.280): hydrogen bond acceptor, hydrogen bond donor, proton acceptor, proton donor, proton relay
- His759 (His759 in PDB 1bmt chain A, CATH 3.40.50.280): hydrogen bond acceptor, hydrogen bond donor, increase electrophilicity, increase nucleophilicity, metal ligand, proton acceptor, proton donor
- Ser810 (Ser810 in PDB 1bmt chain A, CATH 3.40.50.280): hydrogen bond acceptor, hydrogen bond donor, proton acceptor, proton donor, proton relay
